Regulation of HH and Wnt/Beta-catenin signaling by 1,25(OH)2D/VDR and calcium/Casr
Disruption of Vitamin D and Calcium Signaling in Keratinocytes Predisposes to Skin Cancer. Daniel D. Bikle, et al. Front Physiol. 2016;7:296. PMC4940389, F1

Regulation of HH and Wnt/β-catenin signaling by 1,25(OH)2D/VDR and calcium/Casr. The keratinocyte expresses VDR and is capable of making its own 1,25(OH)2D3 from the vitamin D3 produced from 7-dehydrocholesterol (DHC) under the influence of UVB, as it has both Cyp27a1/Cyp2r1 (which convert vitamin D3 to 25OHD3) and Cyp27b1 [which converts 25OHD3 to 1,25(OH)2D3]. The keratinocyte also expresses the calcium sensing receptor Casr required for calcium induced differentiation. 1,25(OH)2D/VDR suppresses Shh and Gli1 expression, inhibiting the HH pathway in keratinocytes. 1,25(OH)2D/VDR binds CTNNB1(β-catenin) and increases CDH1(E-cadherin) levels in the plasma membrane reducing the amount of β-catenin available for binding to TCF/LEF in the nucleus limiting its transcriptional activity. Calcium acting through its receptor is required for the formation of the E-cadherin/catenin complex in the plasma membrane. In combination these actions reduce the proliferative actions of Shh and Wnt/β-catenin signaling in keratinocytes, limiting their ability to induce tumors in the skin.

Candidate Homo sapiens genes, from OCR of the figure and alias matching: SHH, SMO, PTCH1, CDH1, CTNNB1, VDR, CYP27A1, CYP2R1, VIT
